# AT-hook DNA-binding motif-containing protein 1
KEGG ortholog K22592
Symbol: AHDC1

[Diseases]
Autosomal dominant intellectual developmental disorder (H00773)

[Functional classification]
KEGG Orthology (KO) > Brite Hierarchies > Protein families: genetic information processing > Chromosome and associated proteins
Chromosome and associated proteins > Eukaryotic type > Heterochromatin formation proteins > Other heterochromatin formation proteins

[Genes in model organisms]
Homo sapiens (human): AHDC1
Mus musculus (house mouse): Ahdc1
Rattus norvegicus (rat): Ahdc1
Danio rerio (zebrafish): ahdc1

[References]
Xia F et al. De novo truncating mutations in AHDC1 in individuals with syndromic expressive language delay, hypotonia, and sleep apnea. Am J Hum Genet 94:784-9 (2014) doi:10.1016/j.ajhg.2014.04.006
